D-mannose degradation II

Organisms with evidence: Nicotiana tabacum, Escherichia coli str. K-12 substr. MG1655, Pseudomonas aeruginosa, Pyrococcus horikoshii, Sulfurisphaera tokodaii
Source: MetaCyc

Reaction steps:
1. D-mannopyranose + ATP => D-mannopyranose 6-phosphate + ADP + H+ (EC 2.7.1.7; MANNKIN-RXN)
   enzyme: ATP:D-mannose 6-phosphotransferase [Nicotiana tabacum], encoded by Hxk2 (Q6Q8A5); located in chloroplast stroma
   enzyme: mannokinase [Escherichia coli], encoded by mak (b0394); cofactors: Mg2+; inhibited by D-mannosamine (competitive); located in cytosol
   enzyme: hexokinase, gene not recorded (protein mannokinase)
   enzyme: ATP:D-mannose 6-phosphotransferase, gene not recorded (protein hexokinase); inhibited by β-D-glucose 6-phosphate (noncompetitive), ADP (competitive)
2. D-mannopyranose 6-phosphate <=> β-D-fructofuranose 6-phosphate (EC 5.3.1.8; MANNPISOM-RXN)
   enzyme: phosphomannose isomerase, gene not recorded
   enzyme: phosphomannose isomerase [Pseudomonas aeruginosa], encoded by algA (PA3551); activated by Co2+, Ni2+, Mg2+, Mn2+; inhibited by L-dithiothreitol
   enzyme: mannose-6-phosphate isomerase [Escherichia coli], encoded by manA (b1613); cofactors: Zn2+; inhibited by 5-phospho-D-arabinonohydroxamate (competitive); located in cytosol
   enzyme: phosphomannose isomerase [Pyrococcus horikoshii], encoded by PH0925 (O58649)
   enzyme: mannose-6-phosphate isomerase [Sulfolobus tokodaii], encoded by ST0242 (STK_02420)
   enzyme: phosphomannose isomerase, gene not recorded; inhibited by 2-deoxy-6-phospho-D-gluconate (competitive), D-erythrose 4-phosphate (competitive), D-mannitol 1-phosphate (competitive), D-mannonate 6-phosphate (competitive)

Genes (6): Hxk2, mak, algA, manA, PH0925, ST0242

Identifier: PWY3O-1743
Synonyms: manoscat
Pathway class: D-Mannose-Degradation
Linked pathways: β-D-fructofuranose 6-phosphate -> glycolysis
Expected taxonomic range: Eukaryota; Bacteria; Archaea
